# SCO4543 regulon

Organism: Streptomyces coelicolor A3(2)
Source: Abasy Atlas

Activated targets (10):
- sigF (SCO4035), RNA polymerase sigma factor: weak evidence
- SCO5318, polyketide beta-ketoacyl synthase alpha: weak evidence
- SCO5315, polyketide cyclase: weak evidence
- SCO5314, whiE protein VII: weak evidence
- SCO5317, polyketide beta-ketoacyl synthase beta: weak evidence
- SCO5316, acyl carrier protein: weak evidence
- SCO5319, whiE protein II: weak evidence
- SCO5320, whiE protein I: weak evidence
- ftsZ (SCO2082): weak evidence
- SCO5321, polyketide hydroxylase: weak evidence
